Ortholog: ribosome-associated inhibitor A
KEGG ortholog K05809
Symbol: raiA

## Functional classification
KEGG Orthology (KO) > Brite Hierarchies > Protein families: genetic information processing > Ribosome biogenesis
Ribosome biogenesis > Prokaryotic type > Other maturation factors

## Genes in model organisms
Escherichia coli K-12 MG1655: raiA

## Cross-references
COG: COG1544

## References
Ueta M et al. Ribosome binding proteins YhbH and YfiA have opposite functions during 100S formation in the stationary phase of Escherichia coli. Genes Cells 10:1103-12 (2005) doi:10.1111/j.1365-2443.2005.00903.x
